One subsystem of OptFlux repository model iNJ661m, a genome-scale metabolic model of Mycobacterium tuberculosis H37Rv: 5 reactions and 7 genes.

1. serine O acetyltransferase, EC 2.3.1.30
   Acetyl-CoA + L-Serine <=> O-Acetyl-L-serine + Coenzyme-A  (cytoplasm)
   Genes: cysE

2. cysteine synthase, EC 2.5.1.47, 2.5.1.65
   O-Acetyl-L-serine + Hydrogen-sulfide => Acetate + L-Cysteine + H  (cytoplasm)
   Genes: cysK2 or cysM or cysK1

3. O succinylhomoserine lyase reversible
   L-Cysteine + O-Succinyl-L-homoserine <=> L-Cystathionine + H + Succinate  (cytoplasm)
   Genes: metZ and metB

4. O succinylhomoserine lyase elimination  reversible, EC 2.5.1.48, 4.2.99.9, 4.3.1
   H2O + O-Succinyl-L-homoserine <=> 2-Oxobutanoate + H + Ammonium + Succinate  (cytoplasm)
   Genes: metZ and metB

5. L serine deaminase, EC 4.3.1.15, 4.3.1.17, 4.3.1.19
   L-Serine => Ammonium + Pyruvate  (cytoplasm)
   Genes: sdaA

Subsystem: Cysteine Metabolism